Regulon: TrpR regulon
Species: Chlamydophila felis Fe/C-56
Database: RegPrecise 3
Biological process: Tryptophan biosynthesis
Effector: Tryptophan
Regulator family: TrpR
Regulator locus tag: CF0440
Regulog: TrpR - Chlamydiales
Regulator type: Transcription factor
Regulation mode: repressor
Size: 8 genes in 1 operons
Method: comparative genomics reconstruction; positions are relative to the first gene's start codon

Regulated operons:
Operon trpR-trpD-trpC-trpF-trpB-trpA-kynU-prsA
  Site: TGTACTGCTGTAACATTACA at -39 (score 6.7)
  trpR (CF0440): trp operon repressor
  trpD (CF0439): Anthranilate phosphoribosyltransferase (EC 2.4.2.18)
  trpC (CF0438): Indole-3-glycerol phosphate synthase (EC 4.1.1.48)
  trpF (CF0437): Phosphoribosylanthranilate isomerase (EC 5.3.1.24)
  trpB (CF0436): Tryptophan synthase beta chain (EC 4.2.1.20)
  trpA (CF0435): Tryptophan synthase alpha chain (EC 4.2.1.20)
  kynU (CF0434): Kynureninase (EC 3.7.1.3)
  prsA (CF0433): Ribose-phosphate pyrophosphokinase (EC 2.7.6.1)
